Amifostine
Rattus norvegicus, Comparative Toxicogenomics Database, MeSH D004999

Effects on cell and tissue processes:
- [[Amifostine co-treated with Asian ginseng] results in decreased cellular response to ionizing radiation] which results in decreased apoptotic process, in Kidney Tubules, Epithelial Cells (PMID 36455263)
- [Amifostine results in decreased cellular response to ionizing radiation] which results in decreased apoptotic process, in Kidney Tubules, Epithelial Cells (PMID 36455263)
- [[Amifostine co-treated with Asian ginseng] results in decreased cellular response to ionizing radiation] which results in decreased abundance of 8-Hydroxy-2'-Deoxyguanosine, in Kidney Tubules, Epithelial Cells (PMID 36455263)
- [[Amifostine co-treated with Asian ginseng] results in decreased cellular response to ionizing radiation] which results in decreased expression of CASP3 protein, in Kidney Tubules, Epithelial Cells (PMID 36455263)
- Amifostine results in decreased cellular response to ionizing radiation, in Kidney (PMID 36455263)
- [Amifostine results in decreased cellular response to ionizing radiation] which results in decreased abundance of 8-Hydroxy-2'-Deoxyguanosine, in Kidney Tubules, Epithelial Cells (PMID 36455263)
- [Amifostine results in decreased cellular response to ionizing radiation] which results in decreased expression of CASP3 protein, in Kidney Tubules, Epithelial Cells (PMID 36455263)
- [Amifostine results in decreased cellular response to ionizing radiation] which results in decreased lipid oxidation, in Kidney (PMID 36455263)
- [[Amifostine results in decreased cellular response to ionizing radiation] which results in decreased lipid oxidation] which results in decreased abundance of Malondialdehyde, in Kidney (PMID 36455263)
- [Amifostine results in decreased cellular response to ionizing radiation] which results in increased abundance of Glutathione, in Kidney (PMID 36455263)
- [Asian ginseng co-treated with Amifostine] results in decreased cellular response to ionizing radiation, in Kidney (PMID 36455263)
- [[Asian ginseng co-treated with Amifostine] results in decreased cellular response to ionizing radiation] which results in decreased lipid oxidation, in Kidney (PMID 36455263)
- [[[Asian ginseng co-treated with Amifostine] results in decreased cellular response to ionizing radiation] which results in decreased lipid oxidation] which results in decreased abundance of Malondialdehyde, in Kidney (PMID 36455263)
- [[Asian ginseng co-treated with Amifostine] results in decreased cellular response to ionizing radiation] which results in increased abundance of Glutathione, in Kidney (PMID 36455263)
